Organism: Bacillus cereus (strain AH820)

Sub-pathway: carbamoyl phosphate from L-arginine
Step 1 of 2: Arginine deiminase, gene arcA (BCAH820_0407), UniProt B7JN59, EC 3.5.3.6
  L-arginine + H2O = L-citrulline + NH4(+) [RHEA:19597]
  Location: Cytoplasm
  Evidence for the pathway: by sequence model

Pathway: L-arginine degradation via ADI pathway (amino-acid degradation) in Bacillus cereus (strain AH820).
